MNXR196056: R07904

Reaction: Tulipanin (MNXM1364291) = Delphinidin-3-(p-coumaroyl)-rutinoside-5-glucoside (MNXM1364318)
Not balanced or not checked.
Compounds:
- Tulipanin (MNXM1364291; seedM:cpd15031), C27H30O16, charge 0, SMILES C[C@@H]1O[C@@H](OC[C@H]2O[C@@H](OC3=C(C4=CC(O)=C(O)C(O)=C4)OC4=CC(O)=CC(=O)C4=C3)[C@H](O)[C@@H](O)[C@@H]2O)[C@H](O)[C@H](O)[C@H]1O
- Delphinidin-3-(p-coumaroyl)-rutinoside-5-glucoside (MNXM1364318; seedM:cpd15010), C42H46O23, charge 0, SMILES C[C@@H]1O[C@@H](OC[C@H]2O[C@@H](OC3=C(C4=CC(O)=C(O)C(O)=C4)OC4=CC(=O)C=C(O[C@@H]5O[C@H](CO)[C@@H](O)[C@H](O)[C@H]5O)C4=C3)[C@H](O)[C@@H](O)[C@@H]2O)[C@H](O)[C@H](O)[C@H]1OC(=O)/C=C/C1=CC=C(O)C=C1

The same reaction in each source database:
- ModelSEED rxn07694 (R07904): Tulipanin = Delphinidin-3-(p-coumaroyl)-rutinoside-5-glucoside
